iCHOv1: Intracellular demand
Organism: Cricetulus griseus
36 reactions.

Boundary reactions, nucleus, leaves the system: DGTP; DTTP; 4 hydroxy retinoic acid; 4-oxo-retonoic acid; 13-cis-oxo-retinoic acid; 13-cis-retinoate; DATP; DCTP.

Boundary reactions, golgi apparatus, leaves the system: DsT antigen g; GlcNAc-alpha-1,4-Core 2; ((N-acetyl-D-glucosaminyl)5-(alpha-D-mannosyl)2-beta-D-mannosyl-diacetylchitobiosyl)-L-asparagine (protein); STn antigen g; T antigen (core 1); Core5 g; Core7 g; Core8 g.

Boundary reactions, mitochondria, leaves the system: DTTP; DATP; DCTP; DGTP.

Boundary reactions, golgi apparatus, closed by default: Epo; Igg.

Boundary reactions, endoplasmic reticulum, leaves the system: Ethanolamine phosphate; Glycophosphatidylinositol (GPI) signal sequence (C-terminal peptide); Deacylated-(phosphoethanolaminyl-dimannosyl),(phosphoethanolaminyl)-mannosyl-glucosaminyl-acylphosphatidylinositol; Deacylated-glycophosphatidylinositol (GPI)-anchored protein.

Boundary reactions, cytosol, leaves the system: 2-keto-3-deoxy-D-glycero-D-galactononic acid; Spermine; Gamma-Tocopherol; 5,6-Indolequinone-2-carboxylic acid; Alpha-Tocopherol; Alpha-Tocotrienol; Beta-Tocopherol.

Boundary reactions, lysosome, leaves the system: Asn X Ser FSLASH Thr l; Ser FSLASH Thr g; Protein-linked serine residue (glycosaminoglycan attachment site).